Reaction: NADH (MNXM10) + 6-decylubiquinone (MNXM4414) = ubiquinol-2 (MNXM13204) + NAD(+) (MNXM8)
Not balanced or not checked.

The same reaction in each source database:
- ModelSEED: NADH + Decylubiquinone = NAD + 3 H+ + ubiquinol-2

Names: quinone reductase; DT-diaphorase; NAD(P)H dehydrogenase; NAD(P)H dehydrogenase (quinone); NAD(P)H menadione reductase; NAD(P)H-quinone dehydrogenase; NAD(P)H-quinone oxidoreductase; NAD(P)H2 dehydrogenase (quinone); NAD(P)H: (quinone-acceptor)oxidoreductase; NAD(P)H: menadione oxidoreductase; NAD(P)H:(quinone-acceptor) oxidoreductase; NAD(P)H:quinone oxidoreductase; NADH-menadione reductase; NQO1; NQOR-RXN.c.metaexp.CPD-7248_NAD_NADH_QH2; QR1; dehydrogenase, reduced nicotinamide adenine dinucleotide (phosphate, quinone); diaphorase; flavoprotein NAD(P)H-quinone reductase; menadione oxidoreductase; menadione reductase; naphthoquinone reductase; p-benzoquinone reductase; phylloquinone reductase; reduced NAD(P)H dehydrogenase; reduced nicotinamide-adenine dinucleotide (phosphate) dehydrogenase; viologen accepting pyridine nucleotide oxidoreductase; vitamin K reductase; vitamin-K reductase; NQOR-RXN.d.metaexp.CPD-7248_NAD_NADH_QH2
EC numbers: 1.6.5.2 (NAD(P)H dehydrogenase (quinone))
Source identifiers: ModelSEED rxn36831, ModelSEED rxn36909
MetaNetX MNXR182070
